# ribosome assembly protein 4
KEGG ortholog K14855
Symbol: RSA4, NLE1

Functional classification:
* KEGG Orthology (KO) > Brite Hierarchies > Protein families: genetic information processing > Ribosome biogenesis
* Ribosome biogenesis > Eukaryotic type > Pre-60S particles > Other pre-60S particles

Genes in model organisms:
* Homo sapiens (human): NLE1
* Mus musculus (house mouse): Nle1
* Drosophila melanogaster (fruit fly): Nle
* Caenorhabditis elegans (nematode): gldi-1
* Saccharomyces cerevisiae (budding yeast): RSA4
* Arabidopsis thaliana (thale cress): AT5G52820
* Rattus norvegicus (rat): Nle1
* Danio rerio (zebrafish): nle1
* Schizosaccharomyces pombe (fission yeast): rsa4
* Oryza sativa japonica (Japanese rice): 4347950, 4350837

Cross-references:
* COG: COG2319

References:
* Bassler J et al. The AAA-ATPase Rea1 drives removal of biogenesis factors during multiple stages of 60S ribosome assembly. Mol Cell 38:712-21 (2010) PMID:20542003
